propene degradation

Source: MetaCyc pathway diagram

Identifier: PWY-5534

Processes:
1. O2 + propene + H+ + NADH => (S)-1,2-epoxypropane + NAD+ + H2O
   catalysed by: alkene monooxygenase (AamE, AamF, AamB, AamC, AamD, AamA)
2. (S)-1,2-epoxypropane + coenzyme M => 2-(S)-hydroxypropyl-CoM
   catalysed by: XecA
3. NAD+ + 2-(S)-hydroxypropyl-CoM => H+ + 2-oxopropyl-CoM + NADH
   catalysed by: XecE
4. NAD+ + 2-(R)-hydroxypropyl-CoM => 2-oxopropyl-CoM + NADH + H+
   catalysed by: XecD (inhibited by 2-(S)-hydroxypropyl-CoM)
5. CO2 + 2-oxopropyl-CoM + NADPH => NADP+ + acetoacetate + coenzyme M
   catalysed by: XecC
6. propene + H+ + O2 + NADH => NAD+ + (R)-1,2-epoxypropane + H2O
   catalysed by: alkene monooxygenase (AamE, AamF, AamB, AamC, AamD, AamA)
7. (R)-1,2-epoxypropane + coenzyme M => 2-(R)-hydroxypropyl-CoM
   catalysed by: XecA
